The Mitochondrial Organic Anion Channel (MOAC) Family (TC 9.C.6)

Transporter Classification Database family. Class 9: Incompletely Characterized Transport Systems; subclass 9.C: Functionally characterized transporters lacking identified sequences.

The separate localization of glyoxylate cycle enzymes in the peroxisomes and the cytosol of the yeast Saccharomyces cerevisiae indicated that the peroxisomal membrane must permit the flow of metabolites between the two compartments (Antonenkov et al. 2009). The transfer of these metabolites may require peroxisomal membrane channel(s). An electrophysiological approach (reconstitution assay in lipid bilayers) allowed measurement of peroxisomal membrane channels conducting different solutes including metabolites of the glyoxylate cycle. At least two distinct channel-forming activities were detected in peroxisomal preparations (Antonenkov et al. 2009). One of these activities was highly inducible by dithiothreitol and showed large-amplitude current increments when 1M KCl was used as the bath solution. Single-channel analysis revealed that the inducible channel is anion-selective (P(Cl-/ P(K+) = 2.6; P(citrate)/P(K+) = 1.6) and displays flickering at holding potentials over + or - 30mV. The channel inducible by DTT facilitates the transfer of solutes with a molecular mass of up to 400Da, sufficient to allow the transport of glyoxylate cycle intermediates between the peroxisomal lumen and the cytoplasm.